A drug

## Properties
- Formula: C21H24ClN3O3. HCl
- Exact mass: 437.1273
- Mol weight: 438.3475

## Efficacy
- Antitussive

This drug is Fominoben hydrochloride (JAN).
KEGG drug D01483
Also called: Noleptan (TN)

## Comment
- Chemical structure group: DG02010

## Cross-references
- CAS: 24600-36-0
- PubChem: 7848546
- ChEBI: 31631
- LigandBox: D01483
- NIKKAJI: J290.033E
